flusilazole
Rattus norvegicus, Comparative Toxicogenomics Database, MeSH C061365

Flusilazole results in increased expression of mRNA:
- Aacs, Add3, Alx1, B4galt5, Cdc42ep3, Cyb561d1, Cyp26b1, Cyp2u1, Dact2, Dlx5, Fgf4, Fgfbp3, Fgfr4, Glis2, Hmgcs1, Hoxa1, Hoxc4, Hpcal1, Islr, Lpar3, Mecom, Mvd, Ngfr, Npr3, Nrip1, Pcsk9, Por, Ppm1h, Prickle1, Rarb, Slc38a2, Sostdc1, Stambpl1, Tgm2, Zfp503, Zfp703 (PMID 28263823)
- Arg1, Bst2, Crabp2, Cyp26a1, Cyp51, Dhrs3, Dusp5, Fads3, Fdft1, Gbx2, Idi1, Ier3, Irf6, Lrrc75a, Msmo1, Rflna, Sc5d, Serpinf1, Sqle (PMID 22664269)
- Calb2, Serpinb13 (PMID 33032228)

Flusilazole results in decreased expression of mRNA:
- Arrdc4, Begain, Bsnd, Btg2, Cbln1, Cpsf7, Dact3, Dus4l, Enpp2, F2rl3, Hoxc10, Hoxd11, Ifrd1, Igfbpl1, Lmo2, Pkn3, Slc39a10, Trdmt1, Txnip, Wnt5a (PMID 28263823)
- Abca1, Abcg1, Abra, Egr2, Mafb, Pde11a, Rrad (PMID 22664269)
- Crygb, Gsta2, Lamp1 (PMID 33032228)

Flusilazole affects the expression of mRNA:
- Cdx1, Gbx2 (PMID 27094377)

Effects on cell and tissue processes:
- flusilazole results in decreased neural tube closure, in Embryo, Mammalian (PMID 28263823)
- flusilazole results in decreased optic cup morphogenesis involved in camera-type eye development, in Embryo, Mammalian (PMID 28263823)
- flusilazole results in decreased pharyngeal system development, in Embryo, Mammalian (PMID 28263823)
